# ATP10D
Organism: Homo sapiens
Identifier: Q9P241
Protein name: Phospholipid-transporting ATPase VD

Regulation collected from pathway and interaction resources:
AR (Androgen receptor) regulates transcription of ATP10D [HTRIdb; PMID 20610535]

Intercellular roles and location: intracellular, plasma membrane, receptor, transmembrane